Pathway: L-arginine biosynthesis
Organism: Chromohalobacter israelensis (strain ATCC BAA-138 / DSM 3043 / CIP 106854 / NCIMB 13768 / 1H11) (Chromohalobacter salexigens)

Class: Amino-acid biosynthesis

Sub-pathway: L-arginine from L-ornithine and carbamoyl phosphate
Step 1 of 3: Ornithine carbamoyltransferase, gene argF (Csal_2130), UniProt Q1QVM7, EC 2.1.3.3
  carbamoyl phosphate + L-ornithine = L-citrulline + phosphate + H(+) [RHEA:19513]
  Location: Cytoplasm
  Evidence for the pathway: by sequence model
Step 2 of 3: Argininosuccinate synthase, gene argG (Csal_2127), UniProt Q1QVN0, EC 6.3.4.5
  L-citrulline + L-aspartate + ATP = 2-(N(omega)-L-arginino)succinate + AMP + diphosphate + H(+) [RHEA:10932]
  Location: Cytoplasm
  Evidence for the pathway: by sequence model
Step 3 of 3: Argininosuccinate lyase, gene argH (Csal_3110), UniProt Q1QSV4, EC 4.3.2.1
  2-(N(omega)-L-arginino)succinate = fumarate + L-arginine [RHEA:24020]
  Location: Cytoplasm
  Evidence for the pathway: by sequence model

Sub-pathway: N(2)-acetyl-L-ornithine from L-glutamate
Step 2 of 4: Acetylglutamate kinase, gene argB (Csal_2984), UniProt Q1QT79, EC 2.7.2.8
  N-acetyl-L-glutamate + ATP = N-acetyl-L-glutamyl 5-phosphate + ADP [RHEA:14629]
  Location: Cytoplasm
  Evidence for the pathway: by sequence model
